Organism: Shewanella pealeana (strain ATCC 700345 / ANG-SQ1)

Sub-pathway: glycine from L-threonine
Step 1 of 2: L-threonine 3-dehydrogenase, gene tdh (Spea_0106), UniProt A8GYP8, EC 1.1.1.103
  L-threonine + NAD(+) = (2S)-2-amino-3-oxobutanoate + NADH + H(+) [RHEA:13161]
  Cofactors: Zn(2+)
  Location: Cytoplasm
  Function: Catalyzes the NAD(+)-dependent oxidation of L-threonine to 2-amino-3-ketobutyrate.
  Evidence for the pathway: by sequence model

Pathway: L-threonine degradation via oxydo-reductase pathway (amino-acid degradation) in Shewanella pealeana (strain ATCC 700345 / ANG-SQ1).
